Automatic matches of the figure's words to Homo sapiens gene names (unchecked): THOP1, LINC00273, TOP1, TOP1MT, TOP3A, TOP3B, TOP2A, TOP2B, TMPRSS2, ACE2, FUZ, SEMA6A, PTPN5, RBMY1A1, RBMY2DP, ERVK-9, ERVK-11, ERVK-19

Caption: SARS-CoV-2 Spike protein conformation, entry, fusion and replication. 1 SARS-CoV-2 interacts with host's ACE2 receptors and transmembrane protease serine 2 protein (TMPRSS2) through the spike protein. 2 It is followed by two entry pathways either A. non-endosomal or B. endocytic pathway or both to enter the host cell. 3. Soon after its entry into host cell, it releases its genome and overtake protein synthesis machinery of host cell and start the translation of RdRp 4 Afterward SARS-CoV-2 replication and transcription are catalyzed by RdRp
Paper: A brief molecular insight of COVID-19: epidemiology, clinical manifestation, molecular mechanism, cellular tropism and immuno-pathogenesis. Sweta Singh, et al. Mol Cell Biochem. 2021;476(11):3987-4002. PMC8244678, F4
Pathway figure: Brief molecular insight of COVID-19: epidemiology, clinical manifestation, molecular mechanism, cellular tropism and immuno-pathogenesis
